EC 1.2.7.5: aldehyde ferredoxin oxidoreductase (BRENDA) (part 1 of 2)
Reaction: an aldehyde + H2O + 2 oxidized ferredoxin = a carboxylate + 2 H+ + 2 reduced ferredoxin
Class: Oxidoreductases > Acting on the aldehyde or oxo group of donors > With an iron-sulfur protein as acceptor
Synonyms: aldehyde Fd oxidoreductase, aldehyde ferredoxin oxidoreductase, aldehyde oxidase (ferredoxin), aldehyde oxidoreductase, aldehyde: ferredoxin oxidoreductase, aldehyde:ferredoxin oxidoreductase, AOR, Aor1, Aor2, Aor3, Aor4, FOR, formaldehyde ferredoxin oxidoreductase, More, oxidase, aldehyde (ferredoxin), PF0346, phenylacetaldehyde:ferredoxin oxidoreductase, POR, tungsten-containing aldehyde ferredoxin oxidoreductases, tungsten-containing aldehyde:ferredoxin oxidoreductase
BRENDA pathways: Entner Doudoroff pathway; aerobic toluene degradation; glycolysis; phenylalanine metabolism
KEGG pathways: Aminobenzoate degradation; Biosynthesis of secondary metabolites; Glycolysis / Gluconeogenesis; Microbial metabolism in diverse environments; Pentose phosphate pathway; Phenylalanine metabolism; Pyruvate metabolism
MetaCyc pathways: D-phenylglycine degradation; L-phenylalanine degradation II (anaerobic); L-phenylalanine degradation IV (mammalian, via side chain); benzoate biosynthesis II (CoA-independent, non-beta-oxidative); benzoate biosynthesis III (CoA-dependent, non-beta-oxidative); ethanol degradation II; ethanol degradation III; ethanol degradation IV; gluconeogenesis II (Methanobacterium thermoautotrophicum); glycolysis V (Pyrococcus); hypotaurine degradation; mandelate degradation I; phenylethanol degradation; phenylethylamine degradation I; phenylethylamine degradation II; salicin biosynthesis; salicortin biosynthesis; styrene degradation; toluene degradation to benzoate

Protein in Pyrococcus furiosus: hyperthermophilic archaeon; strain DSM 3638 [Mukund 1991]; aor (Q51739) [Kletzin 1995, Mukund 1996, Basen 2014, Adams 2001, Sevcenco 2010]; hyperthermophilic archaeon [Chan 1995, Koehler 1996, Das 1996]; hyperthermophilic archaeon; strain DSM 3638; contains a formaldehyde and an aldehyde ferredoxin oxidoreductase; genes aor and for [Roy 1999]; hyperthermophilic archaeon; Protein Data Bank entries 1B25 and 1B4N; contains a formaldehyde and an aldehyde ferredoxin oxidoreductase [Hu 1999]; aor (Q51739) (hyperthermophilic archaeon; strain DSM 3638; contains a formaldehyde and an aldehyde ferredoxin oxidoreductase; aor (Q51739): hyperthermophilic archaeon; aor (Q51739): strain DSM 3638; aor (Q51739): gene aor) [Roy 2001]; studied in [Bevers 2005, Zhou 1997, Arendsen 1996, George 1992]; PF1203 (Q8U1K3) [Liao 2013, Liao 2011]
Reaction and mechanism in Pyrococcus furiosus: an aldehyde + H2O + oxidized ferredoxin = a carboxylate + 2 H+ + reduced ferredoxin (substrate binding, catalytic site and reaction mechanism including cofactor action) [Chan 1995, Hu 1999]; an aldehyde + H2O + oxidized ferredoxin = a carboxylate + 2 H+ + reduced ferredoxin (active site structure) [Koehler 1996, Hu 1999]; an aldehyde + H2O + oxidized ferredoxin = a carboxylate + 2 H+ + reduced ferredoxin (intermolecular interaction analysis) [Hu 1999]
Natural substrates and products in Pyrococcus furiosus: an aldehyde + H2O + oxidized ferredoxin -> an acid + H+ + reduced ferredoxin [Mukund 1991, Chan 1995, Roy 1999]; glyceraldehyde + H2O + oxidized ferredoxin => glycerate + H+ + reduced ferredoxin (involved in glycolysis) [Mukund 1991]; an aldehyde + H2O + oxidized ferredoxin -> an acid + H+ + reduced ferredoxin (formaldehyde ferredoxin oxidoreductase, enzyme plays a role in peptide fermentation in hyperthermophilic archaea) [Roy 2001]; formaldehyde + H2O + oxidized ferredoxin -> formate + H+ + reduced ferredoxin [Liao 2013, Liao 2011]; acetate + H+ + reduced ferredoxin -> acetaldehyde + H2O + oxidized ferredoxin [Basen 2014]
Substrates and products in Pyrococcus furiosus: acetaldehyde + H2O + oxidized ferredoxin => acetate + H+ + reduced ferredoxin [Mukund 1991]; an aldehyde + H2O + oxidized ferredoxin => an acid + H+ + reduced ferredoxin [Mukund 1991, Chan 1995, Koehler 1996, Das 1996, Roy 2001]; butyraldehyde + H2O + oxidized ferredoxin => butyrate + H+ + reduced ferredoxin [Mukund 1991]; crotonaldehyde + H2O + oxidized ferredoxin => crotonate + H+ + reduced ferredoxin (best substrate) [Mukund 1991]; crotonaldehyde + H2O + oxidized methyl viologen => crotonate + H+ + reduced methyl viologen (artifical electron acceptor) [Mukund 1991]; formaldehyde + H2O + oxidized ferredoxin => formate + H+ + reduced ferredoxin [Mukund 1991]; glyceraldehyde + H2O + oxidized ferredoxin => glycerate + H+ + reduced ferredoxin [Mukund 1991]; glyceraldehyde + H2O + oxidized methyl viologen => glycerate + H+ + reduced methyl viologen [Mukund 1991]; enzyme shows an active and an inactive form [Mukund 1991, Das 1996]; no oxidizing activity with glyceraldehyde-3-phosphate, glyoxylate, glucose, glucose 6-phosphate, CO, H2, formate, pyruvate, 2-oxoglutarate [Mukund 1991]; NAD(P) is no electron acceptor [Mukund 1991]; no H2 evolution from reduced methyl viologen [Mukund 1991]; no activity with CoA [Mukund 1991]; acetaldehyde + H2O + oxidized benzyl viologen => acetate + H+ + reduced benzyl viologen (formaldehyde ferredoxin oxidoreductase) [Roy 1999, Roy 2001]; acetaldehyde + H2O + oxidized ferredoxin => acetate + H+ + reduced ferredoxin (formaldehyde ferredoxin oxidoreductase) [Roy 1999]; an aldehyde + H2O + oxidized ferredoxin => an acid + H+ + reduced ferredoxin (formaldehyde ferredoxin oxidoreductase, C1-C3 aldehydes) [Roy 1999, Hu 1999]; butyraldehyde + H2O + oxidized ferredoxin => butyrate + H+ + reduced ferredoxin (low activity) [Roy 1999]; butyraldehyde + H2O + oxidized ferredoxin => butyrate + H+ + reduced ferredoxin (formaldehyde ferredoxin oxidoreductase) [Roy 1999]; crotonaldehyde + H2O + oxidized benzyl viologen => crotonate + H+ + reduced benzyl viologen (low activity, formaldehyde ferredoxin oxidoreductase) [Roy 1999]; formaldehyde + H2O + oxidized benzyl viologen => formate + H+ + reduced benzyl viologen (formaldehyde ferredoxin oxidoreductase) [Roy 1999, Roy 2001]; formaldehyde + H2O + oxidized ferredoxin => formate + H+ + reduced ferredoxin (formaldehyde and aldehyde ferredoxin oxidoreductases) [Roy 1999]; isovalerylaldehyde + H2O + oxidized benzyl viologen -> isovalerate + H+ + reduced benzyl viologen (formaldehyde ferredoxin oxidoreductase, no activity) [Roy 1999, Roy 2001]
Substrates and products in Pyrococcus furiosus: propionaldehyde + H2O + oxidized benzyl viologen => propionate + H+ + reduced benzyl viologen (formaldehyde ferredoxin oxidoreductase) [Roy 1999, Roy 2001]; propionaldehyde + H2O + oxidized ferredoxin => propionate + H+ + reduced ferredoxin (formaldehyde ferredoxin oxidoreductase) [Roy 1999]; crotonaldehyde + H2O + oxidized benzyl viologen => crotonate + H+ + reduced benzyl viologen [Roy 2001]; glutaraldehyde + H2O + oxidized methyl viologen -> glutarate + H+ + reduced methyl viologen [Roy 2001]; indoleacetaldehyde + H2O + oxidized benzyl viologen -> indoleacetate + H+ + reduced benzyl viologen [Roy 2001]; phenylpropionaldehyde + H2O + oxidized benzyl viologen <=> phenylpropanoate + H+ + reduced benzyl viologen [Roy 2001]; succinic semialdehyde + H2O + oxidized benzyl viologen <=> succinic acid + H+ + reduced benzyl viologen [Roy 2001]; crotonaldehyde + H2O + oxidized methyl viologen -> crotonate + H+ + reduced methyl viologen [Bevers 2005]; formaldehyde + H2O + oxidized methyl viologen -> formate + H+ + reduced methyl viologen (specific activity is 17% compared to the activity with crotonaldehyde) [Bevers 2005]; hexanal + H2O + oxidized methyl viologen -> hexanoate + H+ + reduced methyl viologen (specific activity is 5.7% compared to the activity with crotonaldehyde) [Bevers 2005]; the enzyme is most active on aldehydes derived from amino acids [Bevers 2005]; crotonaldehyde + CoA + 2 oxidized ferredoxin -> crotonate + CO2 + 2 reduced ferredoxin + 2 H+ (the ability of the 4Fe-ferredoxin to accept electrons is not absolutely dependent upon Asp14 (of ferredoxin), as this residue can be effectively replaced by Cys. However, the efficiency of electron transfer is compromised if Asp14 is replaced by Ser, or if the 4Fe-cluster is converted to the 3Fe-form, but Asp14 does not appear to offer any kinetic advantage over the expected Cys) [Zhou 1997]; crotonaldehyde + H2O + oxidized ferredoxin -> crotonate + reduced ferredoxin [Arendsen 1996]; crotonaldehyde + H2O + oxidized benzyl viologen -> crotonate + H+ + reduced benzyl viologen [Mukund 1996]; crotonaldehyde + H2O + oxidized benzyl viologen -> crotonate + reduced benzyl viologen + H+ [Adams 2001]; crotonaldehyde + H2O + oxidized methyl viologen -> crotonate + reduced methyl viologen + H+ [Sevcenco 2010]
Cofactors in Pyrococcus furiosus: Ferredoxin [Mukund 1991, Chan 1995, Koehler 1996, Das 1996, Roy 1999, Roy 2001]; tungsten-molybdopterin (tungstopterin center) [Mukund 1991, Chan 1995, Hu 1999]; tungsten-molybdopterin (structural coordination of the tungsten by 4 sulfur ligands in the cofactor) [Chan 1995]; tungsten-molybdopterin (interaction with of DXXGL(D,C)X motif and Gly341, Asp343, Asp338, Gly492, Cys494, and Asp489) [Chan 1995]; tungsten-molybdopterin (electron and redox properties) [Koehler 1996]; tungsten-molybdopterin (modeling of the tungsten sites of inactive and active enzyme forms) [Das 1996]; form A cofactor (formaldehyde ferredoxin oxidoreductase) [Roy 1999]; Ferredoxin (formaldehyde ferredoxin oxidoreductase, binding mechanism) [Hu 1999]; tungsten cofactor (formaldehyde ferredoxin oxidoreductase) [Hu 1999, Roy 2001]; tungsten cofactor (pterin ring system) [Roy 2001]; tungsten-molybdopterin (in each subunit tungsten is coordinated by 4 dithiolene sulfur atoms from 2 pterin molecules, together with a single [4Fe-4S]-cluster coordinated by 4 sulfur atoms from 4 cysteine residues) [Roy 2001]; tungsto-bispterin cofactor [Sevcenco 2010]
Metals and ions in Pyrococcus furiosus: Fe2+ (6.6 gatoms per 85000g of protein) [Mukund 1991]; Molybdenum (part of a tungsten-molybdopterin cofactor) [Mukund 1991, Chan 1995, Koehler 1996, Das 1996]; Tungsten (part of a tungsten-molybdopterin cofactor) [Mukund 1991, Chan 1995, Koehler 1996, Das 1996]; Tungsten (1.0 gatoms per 85000g of protein) [Mukund 1991]; Tungsten (tungstoenzyme) [Kletzin 1995]; Fe2+ (contains 1 iron-sulfur cluster [4Fe-4S] per subunit) [Chan 1995, Koehler 1996, Hu 1999, Roy 2001]; Fe2+ (electron and redox properties of the [4Fe-4S]-centers) [Koehler 1996]; Tungsten (electron and redox properties of the 2 tungsten forms with different potential) [Koehler 1996]; Ca2+ (0.4 mol per mol of subunit, formaldehyde ferredoxin oxidoreductase) [Roy 1999]; Fe2+ (3.8 gatoms per subunit, formaldehyde ferredoxin oxidoreductase) [Roy 1999]; Mg2+ (1.5 mol per mol of subunit, formaldehyde ferredoxin oxidoreductase) [Roy 1999]; Tungsten (0.9 gatom per subunit, formaldehyde ferredoxin oxidoreductase) [Roy 1999]; Ca2+ (binding site, formaldehyde ferredoxin oxidoreductase) [Hu 1999]; Fe2+ (the [4Fe-4S]-cluster is coordinated by Cys287 of the formaldehyde ferredoxin oxidoreductase and Asp14 of ferredoxin, structure) [Hu 1999]; Tungsten [Hu 1999]; Ca2+ (1 Ca2+ per subunit, formaldehyde ferredoxin oxidoreductase) [Roy 2001]; Fe2+ (in each subunit tungsten is coordinated by 4 dithiolene sulfur atoms from 2 pterin molecules, together with a single [4Fe-4S]-cluster coordinated by 4 sulfur atoms from 4 cysteine residues) [Roy 2001]; Fe2+ (contains 1 additional Fe2+ besides the [4Fe-4S]-cluster) [Roy 2001]; Mg2+ (both enzyme forms) [Roy 2001]; Mg2+ (contains 1 Mg-atom per subunit) [Roy 2001]; Tungsten (in each subunit tungsten is coordinated by 4 dithiolene sulfur atoms from 2 pterin molecules, together with a single [4Fe-4S]-cluster coordinated by 4 sulfur atoms from 4 cysteine residues) [Roy 2001]; Tungsten (1 tungsten per subunit) [Roy 2001]; Iron (each subunit carries one [4Fe-4S] cubane and a novel tungsten cofactor containing two pterins. A single iron atom bridges between the subunits. The active-site redox chemistry is based on the pterin part of the cofactor) [Arendsen 1996]; Tungsten (each subunit carries one [4Fe-4S] cubane and a novel tungsten cofactor containing two pterins. A single iron atom bridges between the subunits) [Arendsen 1996]; Tungsten (the enzyme contains a tungsten oxo-thiolate center, with two W=O at 1.74 A, approximately three W-S ligands at 2.41 A, and (possibly) a W-O or W-N ligand at 2.1 A. The tungsten site of this enzyme is structurally quite similar to that of molybdenum in the molybdenum oxo-thiolate enzymes) [George 1992]
Metals and ions in Pyrococcus furiosus: Tungsten (the enzyme from Pyrococcus furiosus uses exclusively tungsten to synthesize the catalytically active forms of aldehyde ferredoxin oxidoreductase and active molybdenum- or vanadium-containing isoenzymes are not expressed when the cells are grown in the presence of these other metals) [Mukund 1996]; Molybdenum (the enzyme with molybdenum has higher redox potential than that with tungsten) [Liao 2013]; Tungsten (dependent on) [Liao 2013, Liao 2011]; Mo5+ (molybdenum can in be incorporated, Mo(V) signal is observed in electron paramagnetic resonance) [Sevcenco 2010]
Activators (+) in Pyrococcus furiosus: no effect of CoA [Mukund 1991]; Sulfide (activation of formaldehyde ferredoxin oxidoreductase) [Roy 1999, Roy 2001]; Sulfide (4-5fold increase in activity at room temperature and pH 8.0 at 20 mM, in presence of 20 mM dithionite) [Roy 2001]; Tungsten (stimulates cell growth) [Roy 2001]
Inhibitors (-) in Pyrococcus furiosus: arsenite (50% inhibition at 1 mM) [Mukund 1991]; crotonaldehyde (substrate inhibition above 0.2 mM) [Mukund 1991]; cyanide (50% inhibition at 8 mM) [Mukund 1991]; iodoacetate (50% inhibition at 0.2 mM) [Mukund 1991]; no effect of CoA [Mukund 1991]
KM in Pyrococcus furiosus: 0.04 mM for crotonaldehyde (pH 8.4, 80°C, with methyl viologen as electron acceptor) [Mukund 1991]; 1 mM for glyceraldehyde (pH 8.4, 65°C, with methyl viologen as electron acceptor) [Mukund 1991]; formaldehyde ferredoxin oxidoreductase, Km for several substrates at different concentrations with purified and sulfide-activated enzyme, overview [Roy 1999]; 25 mM for formaldehyde (formaldehyde ferredoxin oxidoreductase, pH 8.4, 80°C, with benzyl viologen as electron acceptor) [Roy 1999, Roy 2001]; 0.8 mM for glutaric dialdehyde (pH 8.4, 80°C, formaldehyde ferredoxin oxidoreductase, benzyl viologen as electron acceptor) [Roy 2001]; 8 mM for Succinic semialdehyde (pH 8.4, 80°C, formaldehyde ferredoxin oxidoreductase, benzyl viologen as electron acceptor) [Roy 2001]; 15 mM for phenylpropionaldehyde (pH 8.4, 80°C, formaldehyde ferredoxin oxidoreductase, benzyl viologen as electron acceptor) [Roy 2001]; 25 mM for Indoleacetaldehyde (pH 8.4, 80°C, formaldehyde ferredoxin oxidoreductase, benzyl viologen as electron acceptor) [Roy 2001]; 60 mM for acetaldehyde (pH 8.4, 85°C, benzyl viologen as electron acceptor) [Roy 2001]; 60 mM for propionaldehyde (pH 8.4, 80°C, formaldehyde ferredoxin oxidoreductase, benzyl viologen as electron acceptor) [Roy 2001]; pH 8.0, 80°C, kinetic parameters for the native and mutant forms of Pyrococcus furiosus ferredoxin [Zhou 1997]
kcat/KM in Pyrococcus furiosus: pH 8.0, 80°C, kinetic parameters for the native and mutant forms of Pyrococcus furiosus ferredoxin [Zhou 1997]
Specific activity in Pyrococcus furiosus: 53.6 µmol/min/mg (purified enzyme, substrate crotonaldehyde with methyl viologen as electron acceptor) [Mukund 1991]; formaldehyde ferredoxin oxidoreductase, substrate specificity [Roy 1999]; 42 µmol/min/mg (purified formaldehyde ferredoxin oxidoreductase) [Roy 1999]; 10 µmol/min/mg (65°C, pH not specified in the publication) [Arendsen 1996]
Function in Pyrococcus furiosus: physiological function (the enzyme plays a role in peptide fermentation) [Bevers 2005]
Expression in Pyrococcus furiosus: down-regulated (activity decreases significantly when the organism is grown on maltose plus S(0)) [Adams 2001]
Subunits in Pyrococcus furiosus: monomer (1 * 80000, SDS-PAGE) [Mukund 1991]; homodimer (2 * 66630, calculated from sequence) [Kletzin 1995]; dimer (2 * 66000, crystal structure) [Chan 1995]; tetramer (4 * 68000, formaldehyde ferredoxin oxidoreductase, SDS-PAGE) [Roy 1999]; dimer [Roy 2001]; dimer (2 * 67000) [Roy 2001]; homodimer (2 * 80000, SDS-PAGE) [Arendsen 1996]; x * 66931, tandem mass spectrometry [Sevcenco 2010]
Molecular weight in Pyrococcus furiosus: 80000 Da (1 * 80000, SDS-PAGE) [Mukund 1991]; 90000 Da (gel filtration) [Mukund 1991]; 66630 Da (2 * 66630, calculated from sequence) [Kletzin 1995]; 66000 Da (2 * 66000, crystal structure) [Chan 1995]; 134000 Da (crystal structure) [Chan 1995]; 68000 Da (4 * 68000, formaldehyde ferredoxin oxidoreductase, SDS-PAGE) [Roy 1999]; 275000 Da (formaldehyde ferredoxin oxidoreductase, gel filtration) [Roy 1999]; 67000 Da (2 * 67000) [Roy 2001]; 136100 Da [Roy 2001]; 280000 Da [Roy 2001]; 80000 Da (2 * 80000, SDS-PAGE) [Arendsen 1996]; 110000 Da (gel filtration) [Arendsen 1996]; 66931 Da (tandem mass spectrometry) [Sevcenco 2010]
pH optimum in Pyrococcus furiosus: 8.4 (sharp maximum) [Mukund 1991]; 8.4 (assay at) [Roy 1999, Roy 2001, Mukund 1996]
pH range in Pyrococcus furiosus: 7-8.4 (activity increases with increasing pH at increasing temperature, nearly no activity below pH 7.0) [Mukund 1991]; 5.5-10 (formaldehyde ferredoxin oxidoreductase, activity increases linearly from pH 5.5 to pH 10.0 at 80°C) [Roy 1999]
Temperature optimum in Pyrococcus furiosus: 90 °C (above) [Mukund 1991]; 95 °C (above) [Chan 1995]; 80 °C (assay at) [Roy 1999, Roy 2001, Mukund 1996]; 60 °C (assay at) [Sevcenco 2010]
Temperature range in Pyrococcus furiosus: 60-90 °C (formaldehyde ferredoxin oxidoreductase, activity increases 4.5fold from 60°C to 90°C at pH 8.4) [Roy 1999]
Thermal stability in Pyrococcus furiosus: the enzyme is thermostable [Mukund 1991, Chan 1995, Roy 1999]; 23 °C (pure enzyme, 5.2 mg/ml, 50 mM Tris-HCl, pH 8.0, 2 mM sodium dithionite, 2 mM DTT, 10% v/v glycerol, exposure to air, less than 20% remaining activity after 5 min, after 10 additional min 10% residual activity is reached, which stays constant for more than 30 min) [Mukund 1991]; 80 °C (formaldehyde ferredoxin oxidoreductase, t1/2: 8 h, in presence of 2 mM dithionite and 2 mM DTT, pH 8.4) [Roy 1999]; 80 °C (formaldehyde ferredoxin oxidoreductase, t1/2: 6 h) [Roy 2001]; 80 °C (aldehyde ferredoxin oxidoreductase, t1/2: 15 min) [Roy 2001]
Stability in Pyrococcus furiosus: 10% glycerol and 2 mM DTT stabilize during purification [Mukund 1991, Roy 1999]
Storage in Pyrococcus furiosus: -196°C, pure enzyme pellet is thawed anaerobically after storage in liquid N2, no loss of activity for several months [Mukund 1991]; 4°c or 23°C, pure enzyme, 50 mM Tris-HCl, pH 8.0, 2 mM sodium dithionite, 2 mM DTT, 10% v/v glycerol, loss of 25% activity after 6 h under strict anaerobic conditions [Mukund 1991]
Oxidation stability in Pyrococcus furiosus: sensitive against O2, dithionite is added to avoid trace contamination with O2 during purification and enzyme assay [Mukund 1991]; aldehyde ferredoxin oxidoreductase, t1/2: 30 min at 23 °C [Roy 2001]; formaldehyde ferredoxin oxidoreductase, t1/2: 9 h at 23°C [Roy 2001]
Crystal structure in Pyrococcus furiosus: X-ray crystal structure determination and analysis [Chan 1995]; crystallization of the 3 different cofactor model complexes: 1. [Et4N]2[WVIO(1,2-dicyanoethylenedithiolate)2], 2. [Et4N]2[WIVO(1,2-dicyanoethylenedithiolate)2], and 3. [Et4N]2[WVIO(S2)(1,2-dicyanoethylenedithiolate)2], X-ray structure determination and analysis [Das 1996]; formaldehyde ferredoxin oxidoreductase, purified enzyme, modified melting-point capillary method, room temperature under argon atmosphere, protein solution: 55-65 mg/ml, 50 mM Tris-HCl, pH 8.0, 2 mM dithionite, 2 mM DTT, 0.2 M KCl, precipitant solution: 30% v/v glycerol, 20% w/v PEG 4000, 0.1 M sodium citrate, pH 5.6, 0.2 M NaCl, several weeks, X-ray structure determination and analysis [Hu 1999]
Purification in Pyrococcus furiosus: to homogeneity under strict anaerobic conditions [Mukund 1991]; formaldehyde ferredoxin oxidoreductase, 17fold [Roy 1999]; formaldehyde and aldehyde ferredoxin oxidoreductase [Roy 2001]; formaldehyde ferredoxin oxidoreductase, highly reducing and strict anaerobic conditions are required [Roy 2001]; enzyme from vanadium- and molybdenum-grown cells [Mukund 1996]
Names used in Pyrococcus furiosus: AOR [Kletzin 1995, Bevers 2005, Mukund 1996, Basen 2014, Adams 2001, Sevcenco 2010]; FOR [Roy 1999, Liao 2013, Liao 2011]; formaldehyde ferredoxin oxidoreductase and aldehyde ferredoxin oxidoreductase are 2 separate enzymes [Roy 1999, Hu 1999, Roy 2001]; POR [Zhou 1997]; formaldehyde ferredoxin oxidoreductase [Liao 2013, Liao 2011]; aldehyde Fd oxidoreductase [Basen 2014]; aldehyde:ferredoxin oxidoreductase [Adams 2001, Sevcenco 2010]; PF0346 [Sevcenco 2010]

Protein in Aromatoleum aromaticum: studied in [Debnar-Daumler 2014]; ebA5355 (Q5P0J8) (EbN1 strain SR7DELTApdh) [Arndt 2019]
Natural substrates and products in Aromatoleum aromaticum: phenylacetaldehyde + H2O + oxidized ferredoxin -> phenylacetate + H+ + reduced ferredoxin [Debnar-Daumler 2014]
Substrates and products in Aromatoleum aromaticum: acetaldehyde + H2O + oxidized benzyl viologen -> acetate + H+ + reduced benzyl viologen (52% activity compared to phenylacetaldehyde) [Debnar-Daumler 2014]; benzaldehyde + H2O + oxidized benzyl viologen -> benzoate + H+ + reduced benzyl viologen (144% activity compared to phenylacetaldehyde) [Debnar-Daumler 2014]; crotonaldehyde + H2O + oxidized benzyl viologen -> crotonate + H+ + reduced benzyl viologen (48% activity compared to phenylacetaldehyde) [Debnar-Daumler 2014]; formaldehyde + H2O + oxidized benzyl viologen -> formate + H+ + reduced benzyl viologen (26% activity compared to phenylacetaldehyde) [Debnar-Daumler 2014]; glutardialdehyde + H2O + oxidized benzyl viologen -> ? + H+ + reduced benzyl viologen (111% activity compared to phenylacetaldehyde) [Debnar-Daumler 2014]; phenylacetaldehyde + H2O + oxidized benzyl viologen -> phenylacetate + H+ + reduced benzyl viologen (100% activity) [Debnar-Daumler 2014]; propionaldehyde + H2O + oxidized benzyl viologen -> propionate + H+ + reduced benzyl viologen (36% activity compared to phenylacetaldehyde) [Debnar-Daumler 2014]; 2-aminobenzaldehyde + H2O + 2 oxidized benzyl viologen -> 2-aminobenzoate + 2 H+ + 2 reduced benzyl viologen [Arndt 2019]; 4-hydroxybenzaldehyde + H2O + 2 oxidized benzyl viologen -> 4-hydroxybenzoate + 2 H+ + 2 reduced benzyl viologen [Arndt 2019]; acetaldehyde + H2O + 2 NAD+ -> acetate + 2 NADH + 2 H+ [Arndt 2019]; acetaldehyde + H2O + 2 oxidized benzyl viologen -> acetate + 2 H+ + 2 reduced benzyl viologen [Arndt 2019]; benzaldehyde + H2O + 2 FAD -> benzoate + 2 FADH2 [Arndt 2019]; benzaldehyde + H2O + 2 NAD+ -> benzoate + 2 NADH + 2 H+ [Arndt 2019]; benzaldehyde + H2O + 2 oxidized benzyl viologen -> benzoate + 2 H+ + 2 reduced benzyl viologen [Arndt 2019]; benzoate + Ti(III) citrate + 2 H+ -> benzaldehyde + Ti(I) citrate + H2O [Arndt 2019]; crotonaldehyde + H2O + 2 NAD+ -> crotonate + 2 NADH + 2 H+ [Arndt 2019]; crotonaldehyde + H2O + 2 oxidized benzyl viologen -> crotonate + 2 H+ + 2 reduced benzyl viologen [Arndt 2019]; formaldehyde + H2O + 2 oxidized benzyl viologen -> formate + 2 H+ + 2 reduced benzyl viologen [Arndt 2019]; glutardialdehyde + H2O + 2 oxidized benzyl viologen -> ? [Arndt 2019]; glyceraldehyde + H2O + 2 oxidized benzyl viologen -> glycerate + 2 H+ + 2 reduced benzyl viologen [Arndt 2019]; enzyme AORAa catalyzes the oxidation of a broad variety of aldehydes to the respective acids with either viologen dyes or NAD+ as electron acceptors, about twofold higher kcat values with benzyl viologen than with NAD+ as electron acceptor. Enzyme AORAa is also catalyzing the reverse reaction, reduction of benzoate to benzaldehyde, albeit at very low rates and under conditions strongly favoring acid reduction, e.g. low pH and using Ti(III) citrate as electron donor of very low redox potential. Substrate specificity, overview [Arndt 2019]
Substrates and products in Aromatoleum aromaticum: phenylacetaldehyde + H2O + 2 NAD+ -> phenylacetate + 2 NADH + 2 H+ [Arndt 2019]; phenylacetaldehyde + H2O + 2 oxidized benzyl viologen -> phenylacetate + 2 H+ + 2 reduced benzyl viologen [Arndt 2019]; propionaldehyde + H2O + 2 oxidized benzyl viologen -> propionate + 2 H+ + 2 reduced benzyl viologen [Arndt 2019]
Cofactors in Aromatoleum aromaticum: FAD (in a medium size subunit, encoded by gene aorC) [Arndt 2019]; Fe-S cluster (the enzyme contains four Fe-S clusters in a small subunit encoded by gene aorA) [Arndt 2019]; a tungsten-cofactor encoded by gene aorB [Arndt 2019]; NAD+ [Arndt 2019]
Metals and ions in Aromatoleum aromaticum: Molybdenum [Debnar-Daumler 2014]; Tungsten [Debnar-Daumler 2014]; Fe2+ (the enzyme contains four Fe-S clusters in a small subunit) [Arndt 2019]; an elemental analysis of purified AORAa by ICP-MS analysis reveals the presence of 1.8 W, 38 Fe, 6.2 P, and 2.3 Mg per alpha2beta2gamma2 holoenzyme, whereas no traces of Mo are detected [Arndt 2019]; Tungsten (in the W-cofactor) [Arndt 2019]
KM in Aromatoleum aromaticum: 0.01 mM for benzaldehyde (native enzyme, pH 8.0, 28°C, with NAD+) [Arndt 2019]; 0.023 mM for Oxidized benzyl viologen (native enzyme, pH 8.0, 28°C, with benzaldehyde) [Arndt 2019]; 0.063 mM for NAD+ (native enzyme, pH 8.0, 28°C, with benzaldehyde) [Arndt 2019]; 0.067 mM for benzaldehyde (native enzyme, pH 8.0, 28°C, with oxidized benzyl viologen) [Arndt 2019]; 0.075 mM for phenylacetaldehyde (native enzyme, pH 8.0, 28°C, with NAD+) [Arndt 2019]; 0.082 mM for phenylacetaldehyde (native enzyme, pH 8.0, 28°C, with oxidized benzyl viologen) [Arndt 2019]; 0.141 mM for acetaldehyde (native enzyme, pH 8.0, 28°C, with oxidized benzyl viologen) [Arndt 2019]; 0.155 mM for acetaldehyde (native enzyme, pH 8.0, 28°C, with NAD+) [Arndt 2019]
kcat in Aromatoleum aromaticum: 35 s-1 for benzaldehyde (native enzyme, pH 8.0, 28°C, with NAD+) [Arndt 2019]; 40 s-1 for phenylacetaldehyde (native enzyme, pH 8.0, 28°C, with NAD+) [Arndt 2019]; 43 s-1 for acetaldehyde (native enzyme, pH 8.0, 28°C, with NAD+) [Arndt 2019]; 54 s-1 for NAD+ (native enzyme, pH 8.0, 28°C, with benzaldehyde) [Arndt 2019]; 81 s-1 for phenylacetaldehyde (native enzyme, pH 8.0, 28°C, with oxidized benzyl viologen) [Arndt 2019]; 91 s-1 for Oxidized benzyl viologen (native enzyme, pH 8.0, 28°C, with benzaldehyde) [Arndt 2019]; 92 s-1 for benzaldehyde (native enzyme, pH 8.0, 28°C, with oxidized benzyl viologen) [Arndt 2019]; 103 s-1 for acetaldehyde (native enzyme, pH 8.0, 28°C, with oxidized benzyl viologen) [Arndt 2019]
kcat/KM in Aromatoleum aromaticum: 277.4 mM-1 s-1 for acetaldehyde (native enzyme, pH 8.0, 28°C, with NAD+) [Arndt 2019]; 533.3 mM-1 s-1 for phenylacetaldehyde (native enzyme, pH 8.0, 28°C, with NAD+) [Arndt 2019]; 730.5 mM-1 s-1 for acetaldehyde (native enzyme, pH 8.0, 28°C, with oxidized benzyl viologen) [Arndt 2019]; 857.1 mM-1 s-1 for NAD+ (native enzyme, pH 8.0, 28°C, with benzaldehyde) [Arndt 2019]; 987.8 mM-1 s-1 for phenylacetaldehyde (native enzyme, pH 8.0, 28°C, with oxidized benzyl viologen) [Arndt 2019]; 1373 mM-1 s-1 for benzaldehyde (native enzyme, pH 8.0, 28°C, with oxidized benzyl viologen) [Arndt 2019]; 3500 mM-1 s-1 for benzaldehyde (native enzyme, pH 8.0, 28°C, with NAD+) [Arndt 2019]; 3946.5 mM-1 s-1 for Oxidized benzyl viologen (native enzyme, pH 8.0, 28°C, with benzaldehyde) [Arndt 2019]
Specific activity in Aromatoleum aromaticum: 0.0023 µmol/min/mg (with phenylacetaldehyde and benzyl viologen as substrates, at pH 8.4 and 28°C) [Debnar-Daumler 2014]; 3.74 µmol/min/mg (purified native enzyme, pH 8.0, 28°C, substrate 4-hydroxybenzaldehyde, with oxidized benzyl viologen) [Arndt 2019]; 4.14 µmol/min/mg (purified native enzyme, pH 8.0, 28°C, substrate formaldehyde, with oxidized benzyl viologen) [Arndt 2019]; 6.11 µmol/min/mg (purified native enzyme, pH 8.0, 28°C, substrate glutardialdehyde, with oxidized benzyl viologen) [Arndt 2019]; 6.58 µmol/min/mg (purified native enzyme, pH 8.0, 28°C, substrate 2-aminobenzaldehyde, with oxidized benzyl viologen) [Arndt 2019]; 8.95 µmol/min/mg (purified native enzyme, pH 8.0, 28°C, substrate crotonaldehyde, with NAD+) [Arndt 2019]; 9.6 µmol/min/mg (purified native enzyme, pH 8.0, 28°C, substrate acetaldehyde, with NAD+) [Arndt 2019]; 10.3 µmol/min/mg (purified native enzyme, pH 8.0, 28°C, substrate glyceraldehyde, with oxidized benzyl viologen) [Arndt 2019]; 11.2 µmol/min/mg (purified native enzyme, pH 8.0, 28°C, substrate phenylacetaldehyde, with NAD+) [Arndt 2019]; 12 µmol/min/mg (purified native enzyme, pH 8.0, 28°C, substrate benzaldehyde, with NAD+) [Arndt 2019]; 12 µmol/min/mg (purified native enzyme, pH 8.0, 28°C, substrate crotonaldehyde, with oxidized benzyl viologen) [Arndt 2019]; 12.3 µmol/min/mg (purified native enzyme, pH 8.0, 28°C, substrate propionaldehyde, with oxidized benzyl viologen) [Arndt 2019]; 19.9 µmol/min/mg (purified native enzyme, pH 8.0, 28°C, substrate acetaldehyde, with oxidized benzyl viologen) [Arndt 2019]; 23.6 µmol/min/mg (purified native enzyme, pH 8.0, 28°C, substrate benzaldehyde, with oxidized benzyl viologen) [Arndt 2019]; 25.1 µmol/min/mg (purified native enzyme, pH 8.0, 28°C, substrate phenylacetaldehyde, with oxidized benzyl viologen) [Arndt 2019]
Function in Aromatoleum aromaticum: evolution (the aldehyde oxidoreductase belongs to the subfamily of tungsten-containing enzymes. AORAa appears to be a prototype of a distinct subfamily of bacterial AOR-like tungsten-enzymes, which differ from the previously known archaeal AORs mostly by their multi-subunit composition, their low sensitivity against oxygen, and the ability to use NAD+ as electron acceptor. Phylogenetic tree of the AOR enzyme family, overview) [Arndt 2019]; in contrast to previously known AORs, AORAa is a heterohexameric protein consisting of three different subunits, a large subunit containing the W-cofactor and an Fe-S cluster, a small subunit containing four Fe-S clusters, and a medium subunit containing an FAD cofactor [Arndt 2019]
Expression in Aromatoleum aromaticum: up-regulated (the enzyme is induced during anaerobic growth on phenylalanine (Phe) and a number of other substrates) [Arndt 2019]
Subunits in Aromatoleum aromaticum: x * 67000, SDS-PAGE [Debnar-Daumler 2014]; heterohexamer (alpha2beta2gamma2 composition of the enzyme) [Arndt 2019]; in contrast to previously known AORs, AORAa is a heterohexameric protein consisting of three different subunits, a large subunit containing the W-cofactor and an Fe-S cluster, a small subunit containing four Fe-S clusters, and a medium subunit containing an FAD cofactor [Arndt 2019]
Molecular weight in Aromatoleum aromaticum: 67000 Da (x * 67000, SDS-PAGE) [Debnar-Daumler 2014]; 280000 Da (gel filtration) [Arndt 2019]
pH optimum in Aromatoleum aromaticum: 8 [Arndt 2019]
Temperature optimum in Aromatoleum aromaticum: 40 °C [Arndt 2019]
Temperature range in Aromatoleum aromaticum: completely inactive at 50°C [Arndt 2019]
Oxidation stability in Aromatoleum aromaticum: AORAa is remarkably resistant against exposure to air, exhibiting a half-life time of 1 h as purified enzyme and being completely unaffected in cell extracts [Arndt 2019]
Cloning in Aromatoleum aromaticum: gene ebA5355, gene cluster aorABC, DNA and amino acid sequence determination and analysis, phylogenetic analysis [Arndt 2019]
Purification in Aromatoleum aromaticum: DEAE Sepharose column chromatography and Superdex 200 gel filtration [Debnar-Daumler 2014]; the enzyme is purified from phenylalanine-grown cells of an overexpressing mutant lacking the gene for an aldehyde dehydrogenase normally involved in anaerobic phenylalanine degradation, purification of the native enzyme by anion exchange chromatography, desalting gel filtration, hydroxyapatite chromatography, ultrafiltration, and gel filtration [Arndt 2019]
Names used in Aromatoleum aromaticum: AOR [Debnar-Daumler 2014]; phenylacetaldehyde:ferredoxin oxidoreductase [Debnar-Daumler 2014]; tungsten-containing aldehyde:ferredoxin oxidoreductase [Debnar-Daumler 2014]; aldehyde oxidoreductase [Arndt 2019]; aorA [Arndt 2019]; AORAa [Arndt 2019]; ebA5355 [Arndt 2019]

References:
[Mukund 1991] Mukund, S.; Adams, M.W.W. The novel tungsten-iron-sulfur protein of the hyperthermophilic archaebacterium, Pyrococcus furiosus, is an aldehyde ferredoxin oxidoreductase. Evidence for its participation in a unique glycolytic pathway (1991), J. Biol. Chem., 266, 14208-14216.
[Kletzin 1995] Kletzin, A.; Mukund, S.; Kelley-Crouse, T.L.; Chan, M.K.; Rees, D.C.; Adams, M.W. Molecular characterization of the genes encoding the tungsten-containing aldehyde ferredoxin oxidoreductase from Pyrococcus furiosus and formaldehyde ferredoxin oxidoreductase from Thermococcus litoralis (1995), J. Bacteriol., 177, 4817-4819.
[Chan 1995] Chan, M.K.; Mukund, S.; Kletzin, A.; Adams, M.W.; Rees, D.C. Structure of a hyperthermophilic tungstopterin enzyme, aldehyde ferredoxin oxidoreductase (1995), Science, 267, 1463-1469.
[Koehler 1996] Koehler, B.P.; Mukund, S.; Conover, R.C.; Dhawan, I.K.; Roy, R.; Adams, M.W.W.; Johnson, M.K. Spectroscopic characterization of the tungsten and iron centers in aldehyde ferredoxin oxidoreductases from two hyperthermophilic archaea (1996), J. Am. Chem. Soc., 118, 12391-12405.
[Das 1996] Das, S.K.; Biswas, D.; Maiti, R.; Sarkar, S. Modeling the tungsten sites of inactive and active forms of hyperthermophilic Pyrococcus furiosus aldehyde ferredoxin oxidoreductase (1996), J. Am. Chem. Soc., 118, 1387-1397.
[Roy 1999] Roy, R.; Mukund, S.; Schut, G.J.; Dunn, D.M.; Weiss, R.; Adams, M.W. Purification and molecular characterization of the tungsten-containing formaldehyde ferredoxin oxidoreductase from the hyperthermophilic archaeon Pyrococcus furiosus: the third of a putative five-member tungstoenzyme family (1999), J. Bacteriol., 181, 1171-1180.
[Hu 1999] Hu, Y.; Faham, S.; Roy, R.; Adams, M.W.; Rees, D.C. Formaldehyde ferredoxin oxidoreductase from Pyrococcus furiosus: the 1.85 A resolution crystal structure and its mechanistic implications (1999), J. Mol. Biol., 286, 899-914.
[Roy 2001] Roy, R.; Menon, A.L.; Adams, M.W.W. Aldehyde oxidoreductases from Pyrococcus furiosus (2001), Methods Enzymol., 331, 132-144.
[Bevers 2005] Bevers, L.E.; Bol, E.; Hagedoorn, P.L.; Hagen, W.R. WOR5, a novel tungsten-containing aldehyde oxidoreductase from Pyrococcus furiosus with a broad substrate specificity (2005), J. Bacteriol., 187, 7056-7061.
[Zhou 1997] Zhou, Z.H.; Adams, M.W. Site-directed mutations of the 4Fe-ferredoxin from the hyperthermophilic archaeon Pyrococcus furiosus: role of the cluster-coordinating aspartate in physiological electron transfer reactions (1997), Biochemistry, 36, 10892-10900.
[Arendsen 1996] Arendsen, A.F.; de Vocht, M.; Bulsink, Y.B.M.; Hagen, W.R. Redox chemistry of biological tungsten: an EPR study of the aldehyde oxidoreductase from Pyrococcus furiosus (1996), Chemistry, 1, 292-296.
[George 1992] George, G.N.; Prince, R.C.; Mukund, S.; Adams, M.W.W. Aldehyde ferredoxin oxidoreductase from the hyperthermophilic archaebacterium Pyrococcus furiosus contains a tungsten oxo-thiolate cente (1992), J. Am. Chem. Soc., 114, 3521-3523.
[Mukund 1996] Mukund, S.; Adams, M.W. Molybdenum and vanadium do not replace tungsten in the catalytically active forms of the three tungstoenzymes in the hyperthermophilic archaeon Pyrococcus furiosus (1996), J. Bacteriol., 178, 163-167.
[Liao 2013] Liao, R.Z. Why is the molybdenum-substituted tungsten-dependent formaldehyde ferredoxin oxidoreductase not active? A quantum chemical study (2013), J. Biol. Inorg. Chem., 18, 175-181.
[Liao 2011] Liao, R.Z.; Yu, J.G.; Himo, F. Tungsten-dependent formaldehyde ferredoxin oxidoreductase: reaction mechanism from quantum chemical calculations (2011), J. Inorg. Biochem., 105, 927-936.
[Basen 2014] Basen, M.; Schut, G.J.; Nguyen, D.M.; Lipscomb, G.L.; Benn, R.A.; Prybol, C.J.; Vaccaro, B.J.; Poole, F.L.; Kelly, R.M.; Adams, M.W. Single gene insertion drives bioalcohol production by a thermophilic archaeon (2014), Proc. Natl. Acad. Sci. USA, 111, 17618-17623.
[Debnar-Daumler 2014] Debnar-Daumler, C.; Seubert, A.; Schmitt, G.; Heider, J. Simultaneous involvement of a tungsten-containing aldehyde:ferredoxin oxidoreductase and a phenylacetaldehyde dehydrogenase in anaerobic phenylalanine metabolism (2014), J. Bacteriol., 196, 483-492.
[Adams 2001] Adams, M.; Holden, J.; Menon, A.; Schut, G.; Grunden, A.; Hou, C.; Hutchins, A.; Jenney F.E., J.; Kim, C.; Ma, K.; Pan, G.; Roy, R.; Sapra, R.; Story, S.; Verhagen, M. Key role for sulfur in peptide metabolism and in regulation of three hydrogenases in the hyperthermophilic archaeon Pyrococcus furiosus (2001), J. Bacteriol., 183, 716-724 .
[Sevcenco 2010] Sevcenco, A.; Bevers, L.; Pinkse, M.; Krijger, G.; Wolterbeek, H.; Verhaert, P.; Hagen, W.; Hagedoorn, P. Molybdenum incorporation in tungsten aldehyde oxidoreductase enzymes from Pyrococcus furiosus (2010), J. Bacteriol., 192, 4143-4152 .
[Arndt 2019] Arndt, F.; Schmitt, G.; Winiarska, A.; Saft, M.; Seubert, A.; Kahnt, J.; Heider, J. Characterization of an aldehyde oxidoreductase from the mesophilic bacterium Aromatoleum aromaticum EbN1, a member of a new subfamily of tungsten-containing enzymes (2019), Front. Microbiol., 10, 71 .